Letm1 (MGI:MGI:1932557)
Organism: Mus musculus
Type: Gene Ontology causal activity model

Other statements:
- Letm1 (located in mitochondrial inner membrane) [high throughput direct assay: PMID 12865426]
- Letm1 (located in mitochondrion (part of brain)) [high throughput direct assay: PMID 14651853]
- Letm1 (located in mitochondrion (part of heart)) [high throughput direct assay: PMID 14651853]
- Letm1 (located in mitochondrion (part of liver)) [high throughput direct assay: PMID 14651853]
- Letm1 (located in mitochondrion (part of metanephros)) [high throughput direct assay: PMID 14651853]
- Letm1 (located in mitochondrion) [high throughput direct assay: PMID 18614015]